Upadacitinib (USAN/INN)
KEGG drug D10994

Properties
- Formula: C17H19F3N6O
- Exact mass: 380.1572
- Mol weight: 380.3676

Efficacy
- Antirheumatic, Janus kinase (JAK) inhibitor

Targets
- JAK1

Pathways of the targets
- JAK-STAT signaling pathway (hsa04630)

Metabolism
- Enzyme: CYP3A4; CYP2D6

Class
- Anti-inflammatory
- DG01985  Disease modifying anti-rheumatic drug (DMARD)
- DG02020  JAK inhibitor
- Metabolizing enzyme substrate
- DG01644  CYP2D6 substrate
- DG01633  CYP3A/CYP3A4 substrate
- DG02913  CYP3A4 substrate

Classification
- Anatomical Therapeutic Chemical (ATC) classification > L ANTINEOPLASTIC AND IMMUNOMODULATING AGENTS > L04 IMMUNOSUPPRESSANTS > L04A IMMUNOSUPPRESSANTS > L04AF Janus-associated kinase (JAK) inhibitors > L04AF03 Upadacitinib
- Drug groups > Anti-inflammatory > DG01985  Disease modifying anti-rheumatic drug (DMARD) > DG02020  JAK inhibitor > DG02829  Upadacitinib
- Drug groups > Metabolizing enzyme substrate > DG01644  CYP2D6 substrate > DG02829  Upadacitinib
- Drug groups > Metabolizing enzyme substrate > DG01633  CYP3A/CYP3A4 substrate > DG02913  CYP3A4 substrate > DG02829  Upadacitinib
- Drug classes > Immunological agent > DG02020  JAK inhibitor
- Drug classes > Antirheumatic agent > DG01985  Disease modifying anti-rheumatic drug (DMARD)
- Target-based classification of drugs > Protein kinases > Non-receptor tyrosine kinases > JAK family > JAK1
- Drug metabolizing enzymes and transporters [br08309.html] > Drug metabolizing enzymes

Comment
- Treatment of rheumatoid arthritis and Crohn's disease
- ATC code: L04AF03
- Chemical structure group: DG02829
- Product (DG02829): D10994<US> D11048<JP>

Cross-references
- CAS: 1310726-60-3
- PubChem: 342581834
